Text mining of the figure suggests these Homo sapiens genes: GRB2, SOS1, STAT1, HCK, STAT3

Caption: Transmembrane signaling of IL-6, which is a major growth factor for MM. Binding of IL-6 to the α chain (gp80) of the IL-6 receptor (IL-6R) causes the formation of multimeric complexes composed of 2 IL-6R α chains, 2 β chains (IL-6Rβ or gp130), and 2 IL-6 molecules. Subsequently, tyrosine kinases (JAKs and Src kinases, in particular Hck) which are bound constitutively to the IL-6Rβ, become activated and (trans)phosphorylate the receptor. This creates specific docking sites for several signaling proteins including STAT1, STAT3, and Shc (?) on the IL-6Rβ, allowing further phosphorylation of these proteins by receptor-associated kinases. Activation of Shc recruits Grb2/Sos1 to the cell membrane. Sos1, a Ras-GDP/GTP exchange factor activates Ras; this activates a signaling cascade of several serine/threonine kinases including Raf-1, MKK, MAPK. Finally, MAPK phosphorylates substrates like c-Myc, c-Jun, c-Fos, RSK, and these events eventually enhance MM proliferation or prevent apoptosis. Upon phosphorylation, STAT1 and STAT3 form homodimers and heterodimers that are translocated to the nucleus and act as transcription factors for IL-6–induced promoters. Although the Ras-MAPK signaling cascade is believed to promote MM growth, no such function has yet been reported for the JAK-STAT pathway, believed to trigger rather metabolic events.
Paper: Multiple Myeloma: Increasing Evidence for a Multistep Transformation Process. Michael Hallek, et al. Blood. ;91(1):3-21. PMC3901996, F2
Pathway figure: Transmembrane signaling of IL-6, which is a major growth factor for MM
